Relations of Homo sapiens PIGB in KEGG, through Pathway Commons
The pairs below are inferred automatically from reactions and complexes. Any citations are for those, not for the pair itself.

PIGB catalyses a step that follows the step catalysed by ALG10; ALG12; ALG3; ALG5; ALG6; ALG8; ALG9; DOLK; DOLPP1; DPAGT1; PIGM; PIGV [PMID 8861954, 15623507, 15720390]; PIGX; PIGZ; POMT1.
PIGB catalyses a step that precedes the step catalysed by ALG10 [PMID 8861954]; ALG12; ALG3; ALG5; ALG6; ALG8; ALG9; DOLK; DPAGT1; PIGM; PIGV; PIGX; PIGZ [PMID 8861954, 15208306]; POMT1.